Automatic matches of the figure's words to Homo sapiens gene names (unchecked): VEGFA, TGFBR1, PTEN, RAF1, SMAD2, SMAD3, BCL2, SMAD4, MCL1, MYC, EGR1, SP1, JUN, COL1A1, C2, GATA2, COL1A2, YY1

Caption: The graph illustrates the proposed model of MI progression co-regulated by miR-16-5p, miR-26b-5p, miR-29a-3p and the TFs; JUN, YY1, EGR1, SP1, GATA2 and MYC. These regulators control components of the VEGF signaling pathways, PI3K-Akt signaling pathways, MAPK signaling pathway and TGFβ signaling pathway. Red rectangle represents miRNAs. Regulations by arrows in orange and green are predicted and verified regulations, respectively.
Paper: MiRNA and TF co-regulatory network analysis for the pathology and recurrence of myocardial infarction. Ying Lin, et al. Sci Rep. 2015;5:9653. PMC4394890, F5
Pathway figure: MiRNA and TF co-regulatory network analysis for the pathology and recurrence of myocardial infarction
